Organism: Listeria monocytogenes serotype 4b (strain F2365)

Sub-pathway: sn-glycerol 3-phosphate from glycerol
Step 1 of 1: Glycerol kinase, gene glpK (LMOf2365_1557), UniProt Q71ZD2, EC 2.7.1.30
  glycerol + ATP = sn-glycerol 3-phosphate + ADP + H(+) [RHEA:21644]
  Regulation: Activated by phosphorylation and inhibited by fructose 1,6-bisphosphate (FBP).
  Function: Key enzyme in the regulation of glycerol uptake and metabolism. Catalyzes the phosphorylation of glycerol to yield sn-glycerol 3-phosphate.
  Evidence for the pathway: by sequence model

Pathway: glycerol degradation via glycerol kinase pathway (polyol metabolism) in Listeria monocytogenes serotype 4b (strain F2365).
